Organism: Homo sapiens

Regulation collected from pathway and interaction resources:
- AR (Androgen receptor) regulates transcription of [this gene product] [HTRIdb; PMID 20610535]
- FOXP3 (Forkhead box protein P3) regulates transcription of [this gene product] [HTRIdb; PMID 20554955]
- Small molecules without a cited paper, each acts on [this gene product]: 135398738, 2478, 3950, 5460769 [CancerDrugsDB]

Intercellular roles and location: intracellular, receptor

Target: ADK
Identifier: P55263
Protein name: Adenosine kinase